Reactions and enzymes of one metabolic pathway
1. dioxygen + roxarsone (III) + NADPH = H2O + roxarsone (V) + NADP+
   enzyme:  (EC 1.20.1.M1)
   note: natural substrates
   ids: MetaCyc RXN1G01-63
Gene names in square brackets are Swiss-Prot proteins with that EC number.

Pathway: roxarsone degradation II (MetaCyc pathway; reactions matched in BKMS-react)